Kynurenine 3-monooxygenase (KMO, UniProt E1BN59)

Organism: not recorded
EC: 1.14.13.9

Reactions catalysed
L-Kynurenine + NADPH + Oxygen => L-3-Hydroxykynurenine + NADP + Water
Serotonin + NADPH + Oxygen => 5-Hydroxyindoleacetaldehyde + NADP + Water
5-Hydroxykynurenamine + NADPH + Oxygen => 4,6-Dihydroxyquinoline + NADP + Water
Tryptamine + NADPH + Oxygen => Indoleacetaldehyde + NADP + Water

Function
Catalyzes the hydroxylation of L-kynurenine (L-Kyn) to form 3-hydroxy-L-kynurenine (L-3OHKyn). Required for synthesis of quinolinic acid, a neurotoxic NMDA receptor antagonist and potential endogenous inhibitor of NMDA receptor signaling in axonal targeting, synaptogenesis and apoptosis during brain development. Quinolinic acid may also affect NMDA receptor signaling in pancreatic beta cells, osteoblasts, myocardial cells, and the gastrointestinal tract.